A drug

Efficacy
* Anesthetic

Name of this drug: Ether, anesthetic (JP18)
KEGG drug D06440

Classification
* Drugs listed in the Japanese Pharmacopoeia > Chemicals

Cross-references
* PubChem: 47208096
